Regulated operon: yqiG
Organism: Bacillus subtilis 168
Source: DBTBS 4.1

Genes
Genes Synonyms Direction Genome position Function COG ID
yqiG
+ 2516440..2517558 COG1902C

Operon evidence: Northern blotting; upstream and downstream genes are on the opposite strand
Reference: BSORF

Promoters

No Data

Terminator

Terminator sequence Absolute position Position from stop codon Free energy [kcal/mol] Downstream of
GCAAAGACTGCCGAAACGATTCGGCAGTCTTTTTTCCCTTTATA
     >>>>>>>>>>    <<<<<<<<<<
2517567..2517590
9..32
-18.9
yqiG
